Efineptakin alfa (USAN)
KEGG drug D11957

[Properties]
Formula: C4012H6350N1104O1238S42
Exact mass: 91147.6139
Mol weight: 91204.83
Type: Peptide
Sequence: MGMDCDIEGK  DGKQYESVLM  VSIDQLLDSM  KEIGSNCLNN  EFNFFKRHIC 50 DANKEGMFLF  RAARKLRQFL  KMNSTGDFDL  HLLKVSEGTT  ILLNCTGQVK GRKPAALGEA  QPTKSLEENK  SLKEQKKLND  LCFLKRLLQE  IKTCWNKILM GTKEHRNTGR  GGEEKKKEKE  KEEQEERETK  TPECPSHTQP  LGVFLFPPKP KDTLMISRTP  EVTCVVVDVS  QEDPEVQFNW  YVDGVEVHNA  KTKPREEQFN STYRVVSVLT  VLHQDWLNGK  EYKCKVSNKG  LPSSIEKTIS  KAKGQPREPQ VYTLPPSQEE  MTKNQVSLTC  LVKGFYPSDI  AVEWESNGQP  ENNYKTTPPV LDSDGSFFLY  SRLTVDKSRW  QEGNVFSCSV  MHEALHNHYT  QKSLSLSLGK (Disulfide bridge: 5-95, 37-132, 50-144, 184-184', 214-274, 320-378, 5'-95', 37'-132', 50'-144', 214'-274', 320'-378')

[Efficacy]
Anti-infective, Antineoplastic

[Comment]
Treatment of cancer and infectious diseases

[Cross-references]
CAS: 2026634-47-7
PubChem: 497620370
